SEED subsystem: TrmE experimental

Functional roles, each with the reactions it catalyses.

Formate dehydrogenase chain D (EC 1.2.1.2)
  rxn00371: NAD + Formate <=> NADH + CO2
Quinolinate synthetase (EC 4.1.99.-)
  rxn02988: Glycerone-phosphate + Iminoaspartate => 2 H2O + Phosphate + H+ + Quinolinate
Succinate dehydrogenase iron-sulfur protein (EC 1.3.99.1)
  rxn00288: Fumarate + FADH2 => FAD + Succinate
  rxn08527: Fumarate + Menaquinol 8 => Succinate + Menaquinone 8
  rxn08528: Fumarate + 2-Demethylmenaquinol 8 <=> Succinate + 2-Demethylmenaquinone 8
  rxn09272: Succinate + Ubiquinone-8 => Fumarate + Ubiquinol-8
  rxn10126: FADH2 + Ubiquinone-8 => FAD + Ubiquinol-8
Cysteine desulfurase (EC 2.8.1.7)
  rxn09310: ATP + L-Tyrosine + L-Cysteine + 1-deoxy-D-xylulose5-phosphate => H2O + CO2 + PPi + AMP + L-Alanine + H+ + 4-Methyl-5--2-phosphoethyl-thiazole + 4-Hydroxy-benzylalcohol

Class: Experimental Subsystems